Aripiprazole
Mus musculus, Comparative Toxicogenomics Database, MeSH D000068180

Interactions in context:
- Aripiprazole inhibits the reaction [CES1 protein results in increased hydrolysis of Methylphenidate] (PMID 20097249)

Effects on cell and tissue processes:
- Aripiprazole results in decreased cholesterol biosynthetic process, in Neural Stem Cells, Cell Line, Tumor (PMID 29698737)
- [Aripiprazole results in decreased cholesterol biosynthetic process] which results in increased abundance of 7-dehydrocholesterol, in Neural Stem Cells, Cell Line, Tumor (PMID 29698737)
